Pathway: glycolysis
Organism: Anaplasma marginale (strain St. Maries)

Class: Carbohydrate degradation

Sub-pathway: pyruvate from D-glyceraldehyde 3-phosphate
Step 3 of 5: 2,3-bisphosphoglycerate-independent phosphoglycerate mutase, gene gpmI (AM802), UniProt Q5PAE9, EC 5.4.2.12
  (2R)-2-phosphoglycerate = (2R)-3-phosphoglycerate [RHEA:15901]
  Cofactors: Mn(2+)
  Evidence for the pathway: by sequence model
Step 4 of 5: Enolase, gene eno (AM600), UniProt Q5PAS6, EC 4.2.1.11
  (2R)-2-phosphoglycerate = phosphoenolpyruvate + H2O [RHEA:10164]
  Cofactors: Mg(2+)
  Location: Cytoplasm. Secreted. Cell surface
  Function: Catalyzes the reversible conversion of 2-phosphoglycerate (2-PG) into phosphoenolpyruvate (PEP). It is essential for the degradation of carbohydrates via glycolysis.
  Evidence for the pathway: by sequence model
